Toll-like Receptor 4 Signaling Confers Cardiac Protection Against Ischemic Injury via Inducible Nitric Oxide Synthase- and Soluble Guanylate Cyclase-dependent Mechanisms
Toll-like Receptor 4 Signaling Confers Cardiac Protection Against Ischemic Injury via Inducible Nitric Oxide Synthase- and Soluble Guanylate Cyclase-dependent Mechanisms. E Wang, et al. Anesthesiology. ;114(3):603-613. PMC3044772, F8

TLR4 activation by its ligand such as LPS leads to iNOS induction and increased NO production through a MyD88-dependent mechanism. NO protects myocardium via sGC- and cGMP/PKG-dependent mechanisms. 1400W, a potent iNOS inhibitor, blocks LPS/TLR4-induced NO production and inhibits its cardiac protection. In contrast, Trif is not required for the TLR4-mediated cardiac protection. LPS = lipopolysaccharide; iNOS = inducible nitric-oxide synthase; MyD88 = myeloid differentiation factor 88; sGC = soluble guanylate cyclase; PKG = protein kinase G; TLR = toll-like receptor; Trif = TIR-domain-containing adaptor protein inducing interferon-β–mediated transcription factor.

Candidate Homo sapiens genes, from OCR of the figure and alias matching: PRKG1, SGCB, MYD88, TLR4, IRF6
